LPS lipid A biosynthesis in Picosynechococcus sp. (strain ATCC 27264 / PCC 7002 / PR-6) (Agmenellum quadruplicatum)

Class: Bacterial outer membrane biogenesis

Member: Bifunctional protein GlmU, gene glmU (SYNPCC7002_A2633), UniProt B1XLT6, EC 2.7.7.23, 2.3.1.157
  alpha-D-glucosamine 1-phosphate + acetyl-CoA = N-acetyl-alpha-D-glucosamine 1-phosphate + CoA + H(+) [RHEA:13725]
  N-acetyl-alpha-D-glucosamine 1-phosphate + UTP + H(+) = UDP-N-acetyl-alpha-D-glucosamine + diphosphate [RHEA:13509]
  Cofactors: Mg(2+)
  Location: Cytoplasm
  Function: Catalyzes the last two sequential reactions in the de novo biosynthetic pathway for UDP-N-acetylglucosamine (UDP-GlcNAc). The C-terminal domain catalyzes the transfer of acetyl group from acetyl coenzyme A to glucosamine-1-phosphate (GlcN-1-P) to produce N-acetylglucosamine-1-phosphate (GlcNAc-1-P), which is converted into UDP-GlcNAc by the transfer of uridine 5-monophosphate (from uridine 5-triphosphate), a reaction catalyzed by the N-terminal domain.
  Evidence for the pathway: by sequence model
